Dikicioglu2018 - Genome-scale metabolic model of Saccharomyces cerevisiae including comprehensive iron metabolism network (BioModels MODEL1709260000): Glycerolipid metabolism
Organism: Saccharomyces cerevisiae S288C
4 reactions and 7 genes.
The model assigns no subsystems; reactions are grouped by the KEGG pathway of their KEGG reaction, so a group may be only a fragment of its pathway.

1. alcohol dehydrogenase (glycerol, NADP)
   D-glyceraldehyde + H+ + NADPH → glycerol + NADP(+)  (cytoplasm)
   Genes: YPR1 or GRE3
   Evidence: PMID 12210903

2. glycerol kinase
   ATP + glycerol → ADP + glycerol 3-phosphate + H+  (cytoplasm)
   Genes: GUT1

3. glycerol-3-phosphatase
   glycerol 3-phosphate + H2O → glycerol + phosphate  (cytoplasm)
   Genes: GPP2 or GPP1

4. dihydroxyacetone kinase
   ATP + glycerone → ADP + dihydroxyacetone phosphate + H+  (cytoplasm)
   Genes: DAK2 or DAK1